Pathway figure: Advances in Allogeneic Cancer Cell Therapy and Future Perspectives on “Off-the-Shelf” T Cell Therapy Using iPSC Technology and Gene Editing
Paper: Advances in Allogeneic Cancer Cell Therapy and Future Perspectives on “Off-the-Shelf” T Cell Therapy Using iPSC Technology and Gene Editing. Yoshiki Furukawa, et al. Cells. 2022 Jan;11(2):269. PMC8773622, F2

Caption: Expression of suicide genes in T lymphocytes. (A) HSV-TK phosphorylates ganciclovir (GCV) to nucleoside monophosphate, then a second cellular kinase phosphorylates this into nucleoside triphosphate. This inhibits DNA synthesis, resulting in death of dividing cells. (B) In the mitochondrial apoptosis pathway, translocation of activated BAX or BID to the mitochondria creates pores and allows cytochrome C to move to the cytosol. Cytochrome C then activates caspase-9, resulting in the activation of caspase-3, which leads to apoptosis. iC9 was made by the fusion of human caspase-9 to a modified FK506-binding protein (FKBP12), allowing dimerization. By adding CID, iC9 is dimerized and activates caspase-3 directly, also inducing apoptosis.
